Increased, Motility leads to Increased, Invasion
Key event relationship 1306, AOP-Wiki
Upstream event: Increased, Motility
Downstream event: Increased, Invasion

Taxa (evidence): Homo sapiens (high)
Life stages: Adults (high)
Sex: Mixed (high)

Part of:
- Estrogen receptor activation leading to breast cancer (AOP 200)
- Activation of the AhR leading to metastatic breast cancer (AOP 439)

Description:
Increased cell motility is a crucial factor contributing to increased invasion in various biological processes, including cancer metastasis. Cell motility refers to the ability of cells to move from one location to another, and when this ability is enhanced, it can facilitate the invasion of cells into surrounding tissues.
The relation between cell migration and organ invasion has already been shown (KER-1306, https://aopwiki.org/relationships/1306). Since the 2 are closely linked, most articles studied both cell migration (chemo-tactic) and the capacity to invade the extra-cellular matrix. Cell invasion is indeed defined as the capacity of a cell to migrate and degrade/invade the extracellular matrix. In vitro, this process was evaluated mostly using transwell chamber with Matrigel® and the presence of matrix metalloproteinases (MMP). This effect was found in ER-positive cells, triple negative cell lines and cells overexpressing the Her2.

Weight of evidence:
Increased cell motility is a crucial factor contributing to increased invasion in various biological processes, including cancer metastasis. Cell motility refers to the ability of cells to move from one location to another, and when this ability is enhanced, it can facilitate the invasion of cells into surrounding tissues. Here's how increased cell motility leads to increased invasion:
- Chemotaxis and Chemoattractants: Cells with increased motility are more responsive to chemoattractants (Signaling molecules released by tissues thatt attract and guide cells toward specific locations), allowing them to efficiently navigate through tissue barriers.
- Enhanced Migration Through Extracellular Matrix (ECM): Increased cell motility is often associated with enhanced secretion of proteolytic enzymes, such as matrix metalloproteinases (MMPs), that degrade the ECM (Egeblad). Cells with higher motility can efficiently squeeze through ECM spaces created by their own proteolytic activity, facilitating invasion into surrounding tissues.
- Formation of Cellular Protrusions: Highly motile cells often form dynamic structures such as lamellipodia (sheet-like protrusions) and filopodia (finger-like protrusions). These structures increase the surface area of contact between the cell and the surrounding environment, promoting effective movement through tissues.
- Adhesion to Extracellular Matrix: Motile cells form focal adhesions, dynamic connections between the cell and ECM components. Increased motility enhances the ability of cells to dynamically form and disassemble these adhesions, promoting efficient movement through the ECM (Friedl). Increased motility allows cancer cells to detach from neighboring cells through mechanisms like downregulation of E-cadherin, a key cell adhesion molecule (Friedl). This disrupts the tight junctions holding them together, creating space for individual cells to move.
- Cytoskeletal Rearrangement: Increased cell motility is often accompanied by dynamic rearrangements of the actin cytoskeleton. Cells with enhanced motility can rapidly change shape, allowing them to navigate through complex tissue environments.
- Cell-Cell and Cell-ECM Interactions: Motile cells can interact dynamically with neighboring cells, forming transient contacts. Enhanced motility allows cells to engage with ECM components more efficiently, promoting effective migration and invasion.
- Epithelial to mesenchymal transition (EMT): cell motility increases EMT (Sahai)
- Intravasion and extravasation: cell with increased motility can enter the bloodstream and then exit the main circulation thus promoting invasion (Kumar).
- Involvement in Collective Migration: Groups of motile cells can move collectively, promoting invasion as a coordinated front. Enhanced motility of individual cells within the group contributes to the overall invasive potential of the collective migration.
- Adaptation to Microenvironmental Challenges: Cells with increased motility can better navigate physical barriers within tissues, overcoming challenges posed by the surrounding microenvironment.
Increased cell motility is a multifaceted process involving various molecular and cellular mechanisms. In the context of cancer, understanding and targeting these mechanisms are crucial for developing strategies to inhibit tumor invasion and metastasis.

Biological plausibility:
Biological plausibility (Egebald, Hodgkinson, Agarwal, Saha, Friedel)
Extracellular Matrix (ECM) Interaction: Cancer cells with enhanced motility often exhibit changes in surface receptors and cytoskeletal dynamics, allowing them to adhere to and move through the ECM more effectively. This is crucial for breaching physical barriers and invading neighboring tissues.
Proteolytic Enzyme Secretion: Highly motile cancer cells often secrete proteolytic enzymes, such as matrix metalloproteinases (MMPs), that break down ECM proteins. This proteolytic activity facilitates the remodeling of the ECM, enabling cancer cells to invade surrounding tissues and enter blood or lymphatic vessels.
Dynamic Cell-Cell and Cell-ECM Interactions: Increased cell motility allows cancer cells to form and disassemble focal adhesions with neighboring cells and the ECM. This dynamic interaction promotes efficient migration and invasion, enabling cancer cells to adapt to the changing microenvironment during invasion.
Chemotaxis and Chemoattractants: Cancer cells with increased motility are more responsive to chemoattractants, signaling molecules that guide cell movement. Chemotaxis allows cancer cells to navigate towards blood vessels, lymphatic vessels, or specific tissues, facilitating invasion into distant organs.
Formation of Cellular Protrusions: Highly motile cancer cells often extend dynamic protrusions like lamellipodia and filopodia. These structures increase the surface area of contact with the surrounding environment, allowing cancer cells to explore and invade tissues efficiently.
Adaptation to Microenvironmental Challenges: Increased motility enables cancer cells to navigate through physical barriers, adapt to varying oxygen levels, and respond to microenvironmental cues. This adaptability is crucial for successful invasion into different organ environments.
Involvement in Collective Migration: Collective migration, where multiple motile cells move as a coordinated front, enhances the invasive potential of a group of cancer cells. Increased motility of individual cells contributes to the overall success of collective invasion.
Survival and Escape from Immune Surveillance: Increased motility allows cancer cells to escape immune surveillance by quickly moving through tissues and avoiding immune responses. This is crucial for the survival of circulating tumor cells during metastasis.
Angiogenesis and Intravasation: Increased motility contributes to the ability of cancer cells to intravasate into vessels. It is also associated with angiogenesis, the formation of new blood vessels, providing a route for cancer cells to enter the bloodstream.

Empirical evidence:
Empirical evidence supporting the association between increased cell motility and organ invasion comes from various experimental studies, both in vitro and in vivo. Here are examples of empirical evidence demonstrating how enhanced cell motility contributes to organ invasion:
- In Vitro Cell Migration and Invasion Assays (Transwell or Boyden chamber assays): Cells with increased motility demonstrate higher migration through porous membranes coated with extracellular matrix (ECM) components (Friedl, Yurchenco). In invasive assays, these cells penetrate ECM barriers more efficiently than less motile cells, providing direct evidence of a correlation between motility and invasion. In a wound healing assay, cancer cells with enhanced motility exhibit faster wound closure, indicating increased invasive potential (Agarwal)
- Three-Dimensional (3D) Invasion Models: Cells with enhanced motility exhibit increased invasion into 3D matrices. These models better represent the complexity of tissue architecture, highlighting the relevance of motility in navigating through a three-dimensional environment.
- In Vivo Orthotopic Xenograft Models: High motility correlates with increased invasion into surrounding tissues and metastasis to distant organs (wiseman, valastyan). Imaging techniques, such as bioluminescence or positron emission tomography (PET), allow tracking of tumor cells in vivo, providing evidence of invasion into organs.
- Intravital Imaging: Intravital imaging studies reveal that cells with increased motility exhibit enhanced invasion into organs. Researchers can directly observe the movement of cells within the complex microenvironment of living tissues.
- Genetic Manipulation of Cell Motility (e.g., overexpression or knockdown of motility-related genes) : Cells with increased motility, due to genetic modifications, consistently demonstrate higher invasive potential. Conversely, inhibiting motility-related genes results in decreased invasion.
- Pharmacological Modulation of Motility: Treatment with motility-inhibiting compounds results in reduced invasion both in vitro and in vivo. Conversely, stimulation of motility-related pathways increases invasive behavior.
- Correlation Studies in Patient Samples: Increased expression of motility-related markers in patient tumors correlates with a higher likelihood of organ invasion and metastasis. This clinical evidence supports the association between cell motility and invasive behavior. Moreover, patients with tumors exhibiting higher motility markers often have a poorer prognosis, increased likelihood of metastasis, and higher rates of organ invasion compared to those with less motile tumors (Gupta, Sahao).
- In Vitro Microfluidic Models: Cells with increased motility demonstrate enhanced invasion through microfluidic channels, simulating the conditions encountered in the circulatory system or within organs.

Uncertainties and inconsistencies:
While there is substantial empirical evidence supporting the notion that increased cell motility contributes to increased organ invasion, it is important to acknowledge uncertainties and inconsistencies in the literature. These uncertainties stem from the complexity of biological systems, the heterogeneity of tumors, and variations in experimental methodologies. Here are some potential uncertainties and inconsistencies:
- Tumor Heterogeneity: Variability in motility within a tumor may lead to inconsistent observations, with some regions demonstrating enhanced invasion while others do not (Friedl, Valastyan).
- Context Dependency: The role of increased cell motility in invasion may vary depending on the tumor type, microenvironment, and organ of interest (Friedl, Valastyan). For example, breast and pancreatic cancers exhibit a strong dependence on motility for invasion, while gliomas (brain tumors) infiltrate surrounding tissues through a different mechanism known as amoeboid movement, potentially minimizing the role of classical motility (Friedl, Valastyan).
- In Vitro vs. In Vivo Discrepancies: Increased motility observed in cell culture may not translate to enhanced invasion in complex in vivo settings, possibly due to differences in the microenvironment and additional factors influencing invasion. For example, The ECM composition in model systems often doesn't fully capture the diverse components and architecture found in real tumors, potentially influencing cell motility and invasion differently (Hodgkinson).
- Divergent Experimental Models: Varied experimental models, including xenografts, organoids, and in vitro cultures, may produce different outcomes. For instance, Most preclinical models lack a functional immune system, neglecting the role of immune cells in either aiding or hindering invasion (Gentezl).
- Dynamic Tumor Microenvironment: The tumor microenvironment is dynamic, and factors such as hypoxia, inflammation, and immune responses can influence invasion. Interactions with the dynamic microenvironment may modulate the relationship between cell motility and invasion, introducing complexities and uncertainties.
- Adaptation and Compensation: Over time, compensatory mechanisms may mask the direct impact of increased motility on invasion, leading to inconsistencies in experimental outcomes.
- Genetic and Epigenetic Variations: The contribution of increased motility to invasion may be influenced by other genetic or epigenetic alterations, introducing variability in experimental outcomes.
- Timing of Measurements: Assessments conducted at different stages of tumor progression may yield varied results, and the temporal dynamics of increased motility and invasion need to be considered.
- Artifactual Observations: Inconsistencies may arise from variations in the accuracy and sensitivity of experimental methods used to assess motility and invasion.

Taxonomic applicability:
Human, Mice

References:
Hodgkinson, P., et al. (2012). Tumor microenvironment and the efficacy of anticancer treatment. Cancer Treatment Reviews, 38(3), 231-239. https://pubmed.ncbi.nlm.nih.gov/21727232/
Gentzel, D. B., et al. (2016). Transforming the cancer research paradigm: investigating the role of the tumor microenvironment in cancer progression. The Journal of Clinical Investigation, 126(8),
Egeblad, M., & Werb, Z. (2002). New functions for the matrix metalloproteinases in cancer progression. Trends in Cell Biology, 12(3), 104-110. https://pubmed.ncbi.nlm.nih.gov/11850277/
Yurchenco, P. D., & Patton, B. T. (2009). Basement membrane assembly and function. Biochimica et Biophysica Acta (BBA) - Molecular Cell Research, 1790(10), 473-489. https://pubmed.ncbi.nlm.nih.gov/19436234/
Agarwal, R., et al. (2013). EMT and Cancer Cell Migration: Roles of TGF-β and Rho Kinase Signaling. Cancers (Basel) 5(2), 820-830. [invalid URL removed]
Wiseman, B. S., et al. (2003. Conditional loss of p53 in vivo allows for malignant progression of mammary epithelial cells. Proceedings of the National Academy of Sciences, 100(21), 12097-12102. https://www.ncbi.nlm.nih.gov/pmc/articles/PMC227137/
Valastyan, S., & Weinberg, R. A. (2011). Tumor metastasis: molecular insights and evolving paradigms. Journal of Clinical Oncology, 29(15), 1976-1982. https://pubmed.ncbi.nlm.nih.gov/21502471/
Gupta, S., & Nguyen, D. X. (2005. Intracellular signaling in breast cancer metastasis. Cancer Metastasis Reviews, 24(2), 155-172. [invalid URL removed]
Sahai, E., & Astsaterova, I. (2018. YAP/TA
Friedl, P., & Gilmour, D. (2009). Collective cell migration in morphogenesis, regeneration, and cancer. Nature Reviews Molecular Cell Biology, 10(8), 445-457. https://www.ncbi.nlm.nih.gov/pmc/articles/PMC2721204/
Egeblad, M., & Werb, Z. (2002). New functions for the matrix metalloproteinases in cancer progression. Trends in Cell Biology, 12(3), 104 110. https://pubmed.ncbi.nlm.nih.gov/11850277/
Friedl, P., & Weigelin, B. (2008. Interstitial cell migration and cell-matrix interactions in metastasis. Nature Cell Biology, 10(11), 1161-1169. https://www.ncbi.nlm.nih.gov/pmc/articles/PMC2587008/
Sahai, E., & Srivastava, A. (2007). Metastasis and EMT: thrust and parry in the cell biology arena. Nature Cell Biology, 9(3), 238-245. https://www.ncbi.nlm.nih.gov/pmc/articles/PMC2702212/
Kumar, V. (2002. Intravascular navigation and extravasation of tumor cells. Cancer Metastasis Reviews, 21(1-2), 17-33. [invalid URL removed]